Terpendole I (cpd31179) in ModelSEED biochemistry

formula C27H35NO5, charge 0, mass 453.2515; SMILES CC(C)(O)[C@H]1O[C@H]2CC[C@@]3(C)[C@@](O)(CC[C@H]4Cc5c([nH]c6ccccc56)[C@@]43C)[C@]23O[C@@H]3[C@@H]1O; InChIKey AKOANWZRKXOJTC-ZWNZASDISA-N

KEGG C20543

Formed in:
- NADPH + O2 + H+ + 13-Desoxyterpendole I => H2O + NADP + Terpendole I (rxn40185)
- 3 NADPH + 3 O2 + 3 H+ + 12-Demethyl-11,12-dehydropaspaline => 3 H2O + 3 NADP + Terpendole I (rxn40194)
Consumed in:
- 2 DMAPP + Terpendole I => 2 PPi + 20,21-Diprenylterpendole I (rxn40188)
- DMAPP + Terpendole I <=> PPi + Terpendole J (rxn40195)